Pathway figure: Interplay between IL-6 and Notch affects the anticancer immune response
Paper: Cancer Cells Exploit Notch Signaling to Redefine a Supportive Cytokine Milieu. Michela Colombo, et al. Front Immunol. 2018;9:1823. PMC6102368, F2
Possible Homo sapiens genes, matched automatically to the figure's text: IL6, IL6R, CD4, IL10, TH, IL4, STAT3

Caption: The interplay between IL-6 and Notch affects the anticancer immune response. 1. The overexpression of Notch ligands, Jagged1 and Jagged2 by tumor cells promotes the activation of the Notch signaling in the tumor microenvironment (TME), boosting IL-6 secretion by the same cancer cells and by the neighboring stromal cells (). 2. On the other hand, IL-6 increases the expression of Jagged1 and Notch3 in tumor cells (). 3. High IL-6 levels in the TME promote tumor cells growth, resistance to therapy, osteoclastogenesis, and contributes to the development of an immunosuppressive niche. Indeed, the activation of IL-6R on immune cells causes the polarization of M2 macrophages. 4. The differentiation of CD4+ T cells into interleukin 4 (IL-4)-producing Th2 cells. 5. The increased differentiation of pro-inflammatory Th17 cells. 6. The development of interleukin 10 (IL-10)-producing regulatory DCs (). 7. An alternative source of IL-6 is represented by myeloid-derived suppressor cells (MDSCs). MDSCs support tumor stem cell maintenance by a combined action of IL-6 and nitric oxide (NO). Indeed, MDSCs, through the release of IL-6, promotes the phosphorylation of signal transducer and activator of transcription 3 (STAT3) essential for maintenance of cancer cell stemness, and by producing NO indirectly activates the Notch pathway. Notch activation, in turn, causes prolonged STAT3 activation ().
